Pathway: phytoene biosynthesis
Organism: Cucumis melo (Muskmelon)

Class: Carotenoid biosynthesis

Sub-pathway: all-trans-phytoene from geranylgeranyl diphosphate
Step 1 of 1: Phytoene synthase, chloroplastic, gene PSY, UniProt P49293, EC 2.5.1.32
  2 (2E,6E,10E)-geranylgeranyl diphosphate => 15-cis-phytoene + 2 diphosphate [RHEA:34475]
  2 (2E,6E,10E)-geranylgeranyl diphosphate => (1R,2R,3R)-prephytoene diphosphate + diphosphate [RHEA:22296]
  (1R,2R,3R)-prephytoene diphosphate => 15-cis-phytoene + diphosphate [RHEA:34479]
  Location: Plastid, chloroplast. Plastid, chromoplast
  Function: Catalyzes the reaction from prephytoene diphosphate to phytoene.
